# NrtR regulon

Organism: Bifidobacterium bifidum NCIMB 41171
Source: RegPrecise 3
Regulator type: Transcription factor
Size: 5 genes in 1 operons
Method: comparative genomics reconstruction; positions are relative to the first gene's start codon

Regulated operons:
- nrtR-nadA-nadB-nadC-sufS. Site: TTAAAGTCATGTTGACTATAA at -75 (score 6.1). Genes: nrtR (BbifN4_010100002549): Nudix-related transcriptional regulator NrtR; nadA (BbifN4_010100002554): Quinolinate synthetase (EC 4.1.99.-); nadB (BbifN4_010100002559): L-aspartate oxidase (EC 1.4.3.16); nadC (BbifN4_010100002564): Quinolinate phosphoribosyltransferase [decarboxylating] (EC 2.4.2.19); sufS (BbifN4_010100002569): Cysteine desulfurase (EC 2.8.1.7).

Biological process: NAD biosynthesis
Effector: Adenosine diphosphate ribose
Regulator family: NrtR
Regulator locus tag: BbifN4_010100002549
Regulog: NrtR - Bifidobacteriaceae
